MicroRNA-146b-5p Suppresses Pro-Inflammatory Mediator Synthesis via Targeting TRAF6, IRAK1, and RELA in Lipopolysaccharide-Stimulated Human Dental Pulp Cells
MicroRNA-146b-5p Suppresses Pro-Inflammatory Mediator Synthesis via Targeting TRAF6, IRAK1, and RELA in Lipopolysaccharide-Stimulated Human Dental Pulp Cells. Peifeng Han, et al. Int J Mol Sci. 2023 Apr;24(8):7433. PMC10138803, F7

A schematic graph illustrating the role of miR-146b-5p in LPS-stimulated hDPCs. LPS binds to TLR4 thus activating the NF-κB signaling pathway and resulting in the synthesis of pro-inflammatory cytokines IL6, IL8, MCP1, IL1α, IL1β, and TNFα. Generally, IL6 further initiates JAK/STAT3 signaling, which is responsible to generate mature miR-146b-5p. miR-146b-5p, in turn, negatively regulates the NF-κB signaling pathway by targeting TRAF6, IRAK1, and RELA. The same phenomena were confirmed in LPS-applied rat dental pulp tissues ex vivo. Created with BioRender.com.

Automatic matches of the figure's words to Homo sapiens gene names (unchecked): CD14, TLR4, MYD88, IRAK4, IRAK1, TRAF6, RELA, MTR, IL6, IL1B, IL1A, JAK1, JAK2, STAT3
